Tetrahydrofolylpolyglutamate biosynthesis in Saccharomyces cerevisiae (strain YJM789) (Baker's yeast)

Class: Cofactor biosynthesis

Member: Folylpolyglutamate synthase, gene MET7, UniProt A6ZP80, EC 6.3.2.17
  (6S)-5,6,7,8-tetrahydrofolyl-(gamma-L-Glu)(n) + L-glutamate + ATP = (6S)-5,6,7,8-tetrahydrofolyl-(gamma-L-Glu)(n+1) + ADP + phosphate + H(+) [RHEA:10580]
  Cofactors: a monovalent cation
  Location: Mitochondrion inner membrane. Mitochondrion matrix. Cytoplasm
  Evidence for the pathway: by similarity
